Possible Homo sapiens genes, matched automatically to the figure's text: MAPK12, ICAM1, MAPK13, MAPK11, MAPK1, MAPK14, MAPK3, NFKB1

Caption: HOCl-alb upregulates ICAM-1 protein and mRNA expression in vascular endothelial cells in a time- and dose-dependent manner. The pathobiological effects of HOCl-alb on endothelial cells are caused by the activation of a redox-sensitive intracellular signaling cascade involving ERK1/2 and p38MAPK, and culminating in NF-κB. The upstream part of this pathway involves NOXs activation. As a specific inhibitor of NOXs, apocynin inhibits the pathological biological effects induced by HOCl-alb. NOXs are important interventional targets, and blocking NOXs-related pathways might protect against endothelial dysfunction and vascular diseases ().
Paper: Hypochlorite-Modified Albumin Upregulates ICAM-1 Expression via a MAPK–NF-κB Signaling Cascade: Protective Effects of Apocynin. Dong-dong Tang, et al. Oxid Med Cell Longev. 2016;2016:1852340. PMC4736979, F8
Pathway figure: HOCl-alb upregulates ICAM-1 protein and mRNA expression in vascular endothelial cells in a time- and dose-dependent manner
